MNXR133885: vanillyl-alcohol oxidase

Reaction: 4-hydroxybenzaldehyde + H2O2 = O2 + 4-methylphenol
Not balanced or not checked.
Compounds:
- 4-hydroxybenzaldehyde (MNXM577; chebi:17597), C7H6O2, charge 0, SMILES O=CC1=CC=C(O)C=C1
- H2O2 (MNXM732620; chebi:16240), H2O2, charge 0, SMILES [H]OO[H]
- O2 (MNXM735438; chebi:15379), O2, charge 0, SMILES O=O
- 4-methylphenol (MNXM828; chebi:17847), C7H8O, charge 0, SMILES CC1=CC=C(O)C=C1
EC numbers: 1.1.3.38 (vanillyl-alcohol oxidase)

The same reaction in each source database:
- SABIO-RK 9658: O2 + 4-Cresol = H2O2 + 4-Hydroxybenzaldehyde
